Reaction: NADH + H+ + Butanal <-> NAD+ + 1-Butanol (SABIO-RK)

Candida intermedia: aldehyde reductase (EC 1.1.1.21). Source: Multiple forms of xylose reductase in Candida intermedia: comparison of their functional properties using quantitative structure-activity relationships, steady-state kinetic analysis, and pH studies (PMID 14690376).
  Butanal + NADH => 1-Butanol + NAD+; rate law Michaelis-Menten; pH 7, 25 °C; kcat 5.4 s^-1, Km(Butanal) 0.033 M, concentration(NADH) 0.00022 M, kcat/Km(Butanal) 160 M^-1 s^-1
Coturnix coturnix japonica: alcohol dehydrogenase (EC 1.1.1.1), ADH1 (P19631). Source: Characterization of Coturnix quail liver alcohol dehydrogenase enzymes (PMID 2789998).
  1-Butanol + NAD+ => NADH + Butanal; tissue liver; rate law Michaelis-Menten; pH 10, 25 °C; kcat 7.217 s^-1, Km(1-Butanol) 0.002 M, concentration(NAD+) 0.0026 M, kcat/Km(1-Butanol) 3600 M^-1 s^-1
Equus caballus: alcohol dehydrogenase (EC 1.1.1.1), P00327. Source: Alpha-isoenzyme of alcohol dehydrogenase from monkey liver. Cloning, expression, mechanism, coenzyme, and substrate specificity (PMID 1618764).
  NAD+ + 1-Butanol => H+ + Butanal + NADH; tissue liver; rate law Random Bi Bi; pH 7.3, 30 °C; kcat 5.2 s^-1, Km(1-Butanol) 0.00027 M, concentration(NAD+) 0.001 M, concentration(1-Butanol) 0.00011 to 0.001 M
Equus caballus: alcohol dehydrogenase (EC 1.1.1.1), P00327. Source: Comparison of three classes of human liver alcohol dehydrogenase. Emphasis on different substrate binding pockets (PMID 2226453).
  NAD+ + 1-Butanol => NADH + Butanal + H+; tissue liver; pH 10, 25 °C; kcat/Km(1-Butanol) 1.667e+04 M^-1 s^-1, Km(1-Butanol) 0.00029 M, kcat 4.833 s^-1, concentration(NAD+) 0.0024 M
Homo sapiens: alcohol dehydrogenase (EC 1.1.1.1), ADH1B (P00325). Source: Comparison of three classes of human liver alcohol dehydrogenase. Emphasis on different substrate binding pockets (PMID 2226453).
  NAD+ + 1-Butanol => NADH + H+ + Butanal; tissue liver; pH 10, 25 °C; concentration(NAD+) 0.0024 M, kcat/Km(1-Butanol) 2500 M^-1 s^-1, Km(1-Butanol) 0.00021 M, kcat 0.55 s^-1
Homo sapiens: alcohol dehydrogenase (EC 1.1.1.1), ADH1B (P00325). Source: Purification and steady-state kinetic characterization of human liver beta 3 beta 3 alcohol dehydrogenase (PMID 2819035).
  1-Butanol + NAD+ => Butanal + NADH + H+; tissue liver
  1-Butanol + NAD+ => H+ + Butanal + NADH; tissue liver
  NAD+ + 1-Butanol => NADH + H+ + Butanal; tissue liver
  H+ + Butanal + NADH => NAD+ + 1-Butanol; tissue liver; rate law Michaelis-Menten; pH 7.5, 25 °C; Km(Butanal) 0.00065 M, concentration(NADH) 0.0004 M
Homo sapiens: alcohol dehydrogenase (EC 1.1.1.1), ADH1C (P00326). Source: Comparison of three classes of human liver alcohol dehydrogenase. Emphasis on different substrate binding pockets (PMID 2226453).
  NAD+ + 1-Butanol => NADH + Butanal + H+; tissue liver; pH 10, 25 °C; kcat/Km(1-Butanol) 3.667e+04 M^-1 s^-1, concentration(NAD+) 0.0024 M, kcat 5.833 s^-1, Km(1-Butanol) 0.00016 M
Homo sapiens: alcohol dehydrogenase (EC 1.1.1.1), ADH5 (P11766). Source: Comparison of three classes of human liver alcohol dehydrogenase. Emphasis on different substrate binding pockets (PMID 2226453).
  1-Butanol + NAD+ => NADH + H+ + Butanal; tissue liver; pH 10, 25 °C; kcat 2.5 s^-1, concentration(NAD+) 0.0024 M
Macaca mulatta: alcohol dehydrogenase (EC 1.1.1.1), ADH1A (P28469). Source: Alpha-isoenzyme of alcohol dehydrogenase from monkey liver. Cloning, expression, mechanism, coenzyme, and substrate specificity (PMID 1618764).
  NAD+ + 1-Butanol => H+ + NADH + Butanal; tissue liver; rate law Random Bi Bi; recombinant; pH 7.3, 30 °C; concentration(NAD+) 0.002 M, kcat 2.2 s^-1, concentration(1-Butanol) 0.0001 to 0.001 M, Km(1-Butanol) 0.00019 M
Mesocricetus auratus: alcohol dehydrogenase (EC 1.1.1.1). Source: Isolation and characterization of three alcohol dehydrogenase isozymes from Syrian golden hamsters (PMID 8730210).
  1-Butanol + NAD+ => NADH + Butanal; tissue liver; rate law Michaelis-Menten; pH 10, 25 °C; concentration(unknown compound) 1e-09 to 1e-08 M, Km(1-Butanol) 7e-05 M, kcat/Km(1-Butanol) 4.833e+04 M^-1 s^-1, concentration(NAD+) 0.0024 M, kcat 3.333 s^-1
  1-Butanol + NAD+ => Butanal + NADH; tissue liver; rate law Michaelis-Menten; pH 10, 25 °C; Km(1-Butanol) 3e-05 M, kcat/Km(1-Butanol) 9.167e+04 M^-1 s^-1, concentration(NAD+) 0.0024 M, kcat 2.583 s^-1, concentration(unknown compound) 1e-09 to 1e-08 M
  NAD+ + 1-Butanol => Butanal + NADH; tissue testis; rate law Michaelis-Menten; pH 10, 25 °C; kcat/Km(1-Butanol) 2833 M^-1 s^-1, Km(1-Butanol) 0.0026 M, concentration(NAD+) 0.0024 M, concentration(unknown compound) 1e-09 to 1e-08 M, kcat 7.183 s^-1
Moraxella sp.: alcohol dehydrogenase (EC 1.1.1.1), P81786. Source: Purification and characterization of an alcohol dehydrogenase from the Antarctic psychrophile Moraxella sp. TAE123 (PMID 9660191).
  NAD+ + 1-Butanol => Butanal + H+ + NADH; rate law Michaelis-Menten; pH 7.4, 25 °C; Km(1-Butanol) 0.00052 M, kcat/Km(1-Butanol) 1.56e+04 M^-1 s^-1, concentration(unknown compound) 0.002 mg/ml, Vmax 3.9e-05 mol s^-1 g^-1, kcat 8.112 s^-1, concentration(1-Butanol) 5e-05 to 0.2 M, concentration(NAD+) 0.0015 M
Rattus norvegicus: alcohol dehydrogenase (EC 1.1.1.1), Adh1 (P06757). Source: Characterization of three isoenzymes of rat alcohol dehydrogenase. Tissue distribution and physical and enzymatic properties (PMID 3816781).
  NAD+ + 1-Butanol => NADH + Butanal; tissue stomach; rate law Michaelis-Menten; pH 7.5, 25 °C; kcat 14.33 s^-1, Km(1-Butanol) 0.23 M, concentration(NAD+) 0.004 M, kcat/Km(1-Butanol) 61.67 M^-1 s^-1
  NADH + Butanal => 1-Butanol + NAD+; tissue stomach; rate law Michaelis-Menten; pH 7.5, 25 °C; concentration(NADH) 0.00077 M, kcat 156 s^-1, kcat/Km(Butanal) 5.2e+04 M^-1 s^-1, Km(Butanal) 0.003 M
  NADH + Butanal => NAD+ + 1-Butanol; tissue stomach; rate law Michaelis-Menten; pH 10, 25 °C; kcat/Km(1-Butanol) 2833 M^-1 s^-1, kcat 48.83 s^-1, Km(1-Butanol) 0.017 M
Rattus norvegicus: alcohol dehydrogenase (EC 1.1.1.1), Adh5 (P12711). Source: Characterization of three isoenzymes of rat alcohol dehydrogenase. Tissue distribution and physical and enzymatic properties (PMID 3816781).
  NADH + Butanal => 1-Butanol + NAD+; rate law Michaelis-Menten; pH 7.5, 25 °C; Km(Butanal) 9e-05 M, concentration(NADH) 0.000262 M, kcat/Km(Butanal) 8.167e+04 M^-1 s^-1, kcat 7.333 s^-1
  1-Butanol + NAD+ => NADH + Butanal; rate law Michaelis-Menten; pH 10, 25 °C; kcat 0.8333 s^-1, Km(1-Butanol) 0.00017 M, kcat/Km(1-Butanol) 5000 M^-1 s^-1
Saccharomyces cerevisiae: alcohol dehydrogenase (NADP+) (EC 1.1.1.2). Source: Purification and characterization of a novel NADP-dependent branched-chain alcohol dehydrogenase from Saccharomyces cerevisiae (PMID 9327572).
  Butanal + H+ + NADH => NAD+ + 1-Butanol; rate law Michaelis-Menten; pH 6.7, 30 °C; concentration(NADH) 0.00015 M, kcat/Km(Butanal) 2100 M^-1 s^-1, kcat 47.3 s^-1, Km(Butanal) 0.0231 M
Saimiri sciureus: alcohol dehydrogenase (EC 1.1.1.1). Source: Simian liver alcohol dehydrogenase: isolation and characterization of isoenzymes from Saimiri sciureus (PMID 7011375).
  NAD+ + 1-Butanol => Butanal + NADH; tissue liver; rate law Michaelis-Menten; pH 10, 24.8 °C; Km(1-Butanol) 9e-05 M, concentration(NAD+) 0.0024 M, kcat 0.45 s^-1
  NAD+ + 1-Butanol => NADH + Butanal; tissue liver; rate law Michaelis-Menten; pH 7.5, 24.8 °C; Km(1-Butanol) 1.2e-05 M, concentration(NAD+) 0.0024 M, kcat 0.35 s^-1
  NAD+ + 1-Butanol => NADH + Butanal; tissue liver; rate law Michaelis-Menten; pH 10, 24.8 °C; Km(1-Butanol) 2e-05 M, concentration(NAD+) 0.0024 M, kcat 0.45 s^-1
  NAD+ + 1-Butanol => NADH + Butanal; tissue liver; rate law Michaelis-Menten; pH 7.5, 24.8 °C; Km(1-Butanol) 6e-05 M, kcat 0.08333 s^-1, concentration(NAD+) 0.0024 M
Sulfolobus solfataricus: alcohol dehydrogenase (EC 1.1.1.1), adh (P39462). Source: A novel archaebacterial NAD+-dependent alcohol dehydrogenase. Purification and properties (PMID 3115775).
  NAD+ + 1-Butanol => NADH + Butanal; pH 8, 65 °C; kcat/Km(1-Butanol) 3.5e+04 M^-1 s^-1, concentration(NAD+) 0.001 M, kcat 1.967 s^-1, Km(1-Butanol) 5.5e-05 M, concentration(unknown compound) 0.0005 to 0.001 mg/ml